Organism: Mus musculus
Source: CORUM 5.0

Subunits:
1. Akap12
2. Pde8a

Complex: Akap12-Pde8a complex